Organism: Homo sapiens
Source: PhosphoSitePlus regulatory sites

Modified sites with a known effect (7):
- S11 phosphorylation: RPRHSIYsSDEDDED | function: molecular association, regulation | process: transcription, altered | other binding: DNA (disrupted) | PMID 7735324
- S12 phosphorylation: PRHSIYSsDEDDEDF | function: molecular association, regulation | process: transcription, altered | other binding: DNA (disrupted) | PMID 7735324
- K471 acetylation: PRTPTPFkHALAAQE | domain Cmyb_C | function: molecular association, regulation | process: transcription, induced | other binding: DNA (induced) | PMID 10656693
- K480 acetylation: ALAAQEIkYGPLKML | domain Cmyb_C | function: molecular association, regulation | process: transcription, induced | other binding: DNA (induced) | PMID 10656693
- K485 acetylation: EIKYGPLkMLPQTPS | domain Cmyb_C | function: molecular association, regulation | process: transcription, induced | other binding: DNA (induced) | PMID 10656693
- K503 sumoylation: EDLQDVIkQESDESG | domain Cmyb_C | function: intracellular localization | process: transcription, inhibited | PMID 12631292
- K527 sumoylation: PPLLKKIkQEVESPT | domain Cmyb_C | function: sumoylation; intracellular localization | process: transcription, inhibited | PMID 12631292

Protein: MYB (MYB proto-oncogene, transcription factor)
Protein type: DNA-binding; Oncoprotein; Transcription factor
UniProt: P10242
